# Tenm4
Organism: Mus musculus
Protein name: Teneurin-4

Receptors in cell-cell communication lists:
- Adgrl1 (Adhesion G protein-coupled receptor L1): listed by CellChatDB v2, ConnectomeDB2025, OmniPath ligrecextra; ADGRL signalling; cell-cell contact; inferred from the human pair; PMID 25728924, 34022279, 27091502, 35907405, 24273166, 30477585
- Adgrl2 (Adhesion G protein-coupled receptor L2): listed by CellChatDB v2, ConnectomeDB2025; ADGRL signalling; cell-cell contact; inferred from the human pair; PMID 25728924, 34022279, 27091502, 35907405, 24273166
- Adgrl3 (Adhesion G protein-coupled receptor L3): listed by CellChatDB v2, ConnectomeDB2025; ADGRL signalling; cell-cell contact; inferred from the human pair; PMID 25728924, 34022279, 27091502, 35907405, 24273166
- A0A0G2JGM8: listed by OmniPath ligrecextra; PMID 27091502, 34022279, 24273166, 25728924, 35907405